Streptonigrin
Cricetulus griseus, Comparative Toxicogenomics Database, MeSH D013308

Interactions in context:
- FANCG gene mutant form results in increased susceptibility to Streptonigrin (PMID 11751423)
